Lipoprotein biosynthesis (diacylglyceryl transfer) in Actinobacillus pleuropneumoniae serotype 5b (strain L20)

Class: Protein modification

Member: Phosphatidylglycerol--prolipoprotein diacylglyceryl transferase, gene lgt (APL_1895), UniProt A3N3I9, EC 2.5.1.145
  L-cysteinyl-[prolipoprotein] + a 1,2-diacyl-sn-glycero-3-phospho-(1'-sn-glycerol) = an S-1,2-diacyl-sn-glyceryl-L-cysteinyl-[prolipoprotein] + sn-glycerol 1-phosphate + H(+) [RHEA:56712]
  Location: Cell inner membrane; Multi-pass membrane protein
  Function: Catalyzes the transfer of the diacylglyceryl group from phosphatidylglycerol to the sulfhydryl group of the N-terminal cysteine of a prolipoprotein, the first step in the formation of mature lipoproteins.
  Evidence for the pathway: by sequence model
